Equation: 4-hydroxyphenyl-[4-hydroxyphenylalkanoate synthase] + 9 malonyl-CoA + 18 NADPH + 27 H(+) = 19-(4-hydroxyphenyl)nonadecanoyl-[4-hydroxyphenylalkanoate synthase] + 9 CO2 + 18 NADP(+) + 9 CoA + 9 H2O
Left side:
- 4-hydroxyphenyl-[4-hydroxyphenylalkanoate synthase]: GENERIC:13969; reactive part O-[S-(4-hydroxybenzyl)pantetheine-4'-phosphoryl]serine residue (CHEBI:138321)
- 9 x malonyl-CoA [malonyl-CoA(5−)]: CHEBI:57384; formula C24H33N7O19P3S, charge -5; SMILES CC(C)(COP(=O)([O-])OP(=O)([O-])OC[C@H]1O[C@@H](n2cnc3c(N)ncnc32)[C@H](O)[C@@H]1OP(=O)([O-])[O-])[C@@H](O)C(=O)NCCC(=O)NCCSC(=O)CC(=O)[O-]
- 18 x NADPH [NADPH(4−)]: CHEBI:57783; formula C21H26N7O17P3, charge -4; SMILES NC(=O)C1=CN([C@@H]2O[C@H](COP(=O)([O-])OP(=O)([O-])OC[C@H]3O[C@@H](n4cnc5c(N)ncnc54)[C@H](OP(=O)([O-])[O-])[C@@H]3O)[C@@H](O)[C@H]2O)C=CC1
- 27 x H(+) [hydron]: CHEBI:15378; formula H, charge 1; SMILES [H+]
Right side:
- 19-(4-hydroxyphenyl)nonadecanoyl-[4-hydroxyphenylalkanoate synthase]: GENERIC:12686; reactive part O-(S-19-(4-hydroxyphenyl)-nonadecanoylpantetheine-4'-phosphoryl)serine residue (CHEBI:133301)
- 9 x CO2 [carbon dioxide]: CHEBI:16526; formula CO2, charge 0; SMILES O=C=O
- 9 x CoA [coenzyme A(4−)]: CHEBI:57287; formula C21H32N7O16P3S, charge -4; SMILES CC(C)(COP(=O)([O-])OP(=O)([O-])OC[C@H]1O[C@@H](n2cnc3c(N)ncnc32)[C@H](O)[C@@H]1OP(=O)([O-])[O-])[C@@H](O)C(=O)NCCC(=O)NCCS
- 9 x H2O [water]: CHEBI:15377; formula H2O, charge 0; SMILES O
- 18 x NADP(+) [NADP(3−)]: CHEBI:58349; formula C21H25N7O17P3, charge -3; SMILES NC(=O)c1ccc[n+]([C@@H]2O[C@H](COP(=O)([O-])OP(=O)([O-])OC[C@H]3O[C@@H](n4cnc5c(N)ncnc54)[C@H](OP(=O)([O-])[O-])[C@@H]3O)[C@@H](O)[C@H]2O)c1
Reaction SMILES (left to right): *N[C@@H](COP(=O)([O-])OCC(C)(C)[C@@H](O)C(=O)NCCC(=O)NCCSC(=O)C1=CC=C(O)C=C1)C(*)=O.CC(C)(COP(=O)([O-])OP(=O)([O-])OC[C@H]1O[C@@H](N2C=NC3=C2N=CN=C3N)[C@H](O)[C@@H]1OP(=O)([O-])[O-])[C@@H](O)C(=O)NCCC(=O)NCCSC(=O)CC(=O)[O-].CC(C)(COP(=O)([O-])OP(=O)([O-])OC[C@H]1O[C@@H](N2C=NC3=C2N=CN=C3N)[C@H](O)[C@@H]1OP(=O)([O-])[O-])[C@@H](O)C(=O)NCCC(=O)NCCSC(=O)CC(=O)[O-].CC(C)(COP(=O)([O-])OP(=O)([O-])OC[C@H]1O[C@@H](N2C=NC3=C2N=CN=C3N)[C@H](O)[C@@H]1OP(=O)([O-])[O-])[C@@H](O)C(=O)NCCC(=O)NCCSC(=O)CC(=O)[O-].CC(C)(COP(=O)([O-])OP(=O)([O-])OC[C@H]1O[C@@H](N2C=NC3=C2N=CN=C3N)[C@H](O)[C@@H]1OP(=O)([O-])[O-])[C@@H](O)C(=O)NCCC(=O)NCCSC(=O)CC(=O)[O-].CC(C)(COP(=O)([O-])OP(=O)([O-])OC[C@H]1O[C@@H](N2C=NC3=C2N=CN=C3N)[C@H](O)[C@@H]1OP(=O)([O-])[O-])[C@@H](O)C(=O)NCCC(=O)NCCSC(=O)CC(=O)[O-].CC(C)(COP(=O)([O-])OP(=O)([O-])OC[C@H]1O[C@@H](N2C=NC3=C2N=CN=C3N)[C@H](O)[C@@H]1OP(=O)([O-])[O-])[C@@H](O)C(=O)NCCC(=O)NCCSC(=O)CC(=O)[O-].CC(C)(COP(=O)([O-])OP(=O)([O-])OC[C@H]1O[C@@H](N2C=NC3=C2N=CN=C3N)[C@H](O)[C@@H]1OP(=O)([O-])[O-])[C@@H](O)C(=O)NCCC(=O)NCCSC(=O)CC(=O)[O-].CC(C)(COP(=O)([O-])OP(=O)([O-])OC[C@H]1O[C@@H](N2C=NC3=C2N=CN=C3N)[C@H](O)[C@@H]1OP(=O)([O-])[O-])[C@@H](O)C(=O)NCCC(=O)NCCSC(=O)CC(=O)[O-].CC(C)(COP(=O)([O-])OP(=O)([O-])OC[C@H]1O[C@@H](N2C=NC3=C2N=CN=C3N)[C@H](O)[C@@H]1OP(=O)([O-])[O-])[C@@H](O)C(=O)NCCC(=O)NCCSC(=O)CC(=O)[O-].NC(=O)C1=CN([C@@H]2O[C@H](COP(=O)([O-])OP(=O)([O-])OC[C@H]3O[C@@H](N4C=NC5=C4N=CN=C5N)[C@H](OP(=O)([O-])[O-])[C@@H]3O)[C@@H](O)[C@H]2O)C=CC1.NC(=O)C1=CN([C@@H]2O[C@H](COP(=O)([O-])OP(=O)([O-])OC[C@H]3O[C@@H](N4C=NC5=C4N=CN=C5N)[C@H](OP(=O)([O-])[O-])[C@@H]3O)[C@@H](O)[C@H]2O)C=CC1.NC(=O)C1=CN([C@@H]2O[C@H](COP(=O)([O-])OP(=O)([O-])OC[C@H]3O[C@@H](N4C=NC5=C4N=CN=C5N)[C@H](OP(=O)([O-])[O-])[C@@H]3O)[C@@H](O)[C@H]2O)C=CC1.NC(=O)C1=CN([C@@H]2O[C@H](COP(=O)([O-])OP(=O)([O-])OC[C@H]3O[C@@H](N4C=NC5=C4N=CN=C5N)[C@H](OP(=O)([O-])[O-])[C@@H]3O)[C@@H](O)[C@H]2O)C=CC1.NC(=O)C1=CN([C@@H]2O[C@H](COP(=O)([O-])OP(=O)([O-])OC[C@H]3O[C@@H](N4C=NC5=C4N=CN=C5N)[C@H](OP(=O)([O-])[O-])[C@@H]3O)[C@@H](O)[C@H]2O)C=CC1.NC(=O)C1=CN([C@@H]2O[C@H](COP(=O)([O-])OP(=O)([O-])OC[C@H]3O[C@@H](N4C=NC5=C4N=CN=C5N)[C@H](OP(=O)([O-])[O-])[C@@H]3O)[C@@H](O)[C@H]2O)C=CC1.NC(=O)C1=CN([C@@H]2O[C@H](COP(=O)([O-])OP(=O)([O-])OC[C@H]3O[C@@H](N4C=NC5=C4N=CN=C5N)[C@H](OP(=O)([O-])[O-])[C@@H]3O)[C@@H](O)[C@H]2O)C=CC1.NC(=O)C1=CN([C@@H]2O[C@H](COP(=O)([O-])OP(=O)([O-])OC[C@H]3O[C@@H](N4C=NC5=C4N=CN=C5N)[C@H](OP(=O)([O-])[O-])[C@@H]3O)[C@@H](O)[C@H]2O)C=CC1.NC(=O)C1=CN([C@@H]2O[C@H](COP(=O)([O-])OP(=O)([O-])OC[C@H]3O[C@@H](N4C=NC5=C4N=CN=C5N)[C@H](OP(=O)([O-])[O-])[C@@H]3O)[C@@H](O)[C@H]2O)C=CC1.NC(=O)C1=CN([C@@H]2O[C@H](COP(=O)([O-])OP(=O)([O-])OC[C@H]3O[C@@H](N4C=NC5=C4N=CN=C5N)[C@H](OP(=O)([O-])[O-])[C@@H]3O)[C@@H](O)[C@H]2O)C=CC1.NC(=O)C1=CN([C@@H]2O[C@H](COP(=O)([O-])OP(=O)([O-])OC[C@H]3O[C@@H](N4C=NC5=C4N=CN=C5N)[C@H](OP(=O)([O-])[O-])[C@@H]3O)[C@@H](O)[C@H]2O)C=CC1.NC(=O)C1=CN([C@@H]2O[C@H](COP(=O)([O-])OP(=O)([O-])OC[C@H]3O[C@@H](N4C=NC5=C4N=CN=C5N)[C@H](OP(=O)([O-])[O-])[C@@H]3O)[C@@H](O)[C@H]2O)C=CC1.NC(=O)C1=CN([C@@H]2O[C@H](COP(=O)([O-])OP(=O)([O-])OC[C@H]3O[C@@H](N4C=NC5=C4N=CN=C5N)[C@H](OP(=O)([O-])[O-])[C@@H]3O)[C@@H](O)[C@H]2O)C=CC1.NC(=O)C1=CN([C@@H]2O[C@H](COP(=O)([O-])OP(=O)([O-])OC[C@H]3O[C@@H](N4C=NC5=C4N=CN=C5N)[C@H](OP(=O)([O-])[O-])[C@@H]3O)[C@@H](O)[C@H]2O)C=CC1.NC(=O)C1=CN([C@@H]2O[C@H](COP(=O)([O-])OP(=O)([O-])OC[C@H]3O[C@@H](N4C=NC5=C4N=CN=C5N)[C@H](OP(=O)([O-])[O-])[C@@H]3O)[C@@H](O)[C@H]2O)C=CC1.NC(=O)C1=CN([C@@H]2O[C@H](COP(=O)([O-])OP(=O)([O-])OC[C@H]3O[C@@H](N4C=NC5=C4N=CN=C5N)[C@H](OP(=O)([O-])[O-])[C@@H]3O)[C@@H](O)[C@H]2O)C=CC1.NC(=O)C1=CN([C@@H]2O[C@H](COP(=O)([O-])OP(=O)([O-])OC[C@H]3O[C@@H](N4C=NC5=C4N=CN=C5N)[C@H](OP(=O)([O-])[O-])[C@@H]3O)[C@@H](O)[C@H]2O)C=CC1.NC(=O)C1=CN([C@@H]2O[C@H](COP(=O)([O-])OP(=O)([O-])OC[C@H]3O[C@@H](N4C=NC5=C4N=CN=C5N)[C@H](OP(=O)([O-])[O-])[C@@H]3O)[C@@H](O)[C@H]2O)C=CC1.[H+].[H+].[H+].[H+].[H+].[H+].[H+].[H+].[H+].[H+].[H+].[H+].[H+].[H+].[H+].[H+].[H+].[H+].[H+].[H+].[H+].[H+].[H+].[H+].[H+].[H+].[H+]>>*N[C@@H](COP(=O)([O-])OCC(C)(C)[C@@H](O)C(=O)NCCC(=O)NCCSC(=O)CCCCCCCCCCCCCCCCCCC1=CC=C(O)C=C1)C(*)=O.O=C=O.O=C=O.O=C=O.O=C=O.O=C=O.O=C=O.O=C=O.O=C=O.O=C=O.NC(=O)C1=CC=C[N+]([C@@H]2O[C@H](COP(=O)([O-])OP(=O)([O-])OC[C@H]3O[C@@H](N4C=NC5=C4N=CN=C5N)[C@H](OP(=O)([O-])[O-])[C@@H]3O)[C@@H](O)[C@H]2O)=C1.NC(=O)C1=CC=C[N+]([C@@H]2O[C@H](COP(=O)([O-])OP(=O)([O-])OC[C@H]3O[C@@H](N4C=NC5=C4N=CN=C5N)[C@H](OP(=O)([O-])[O-])[C@@H]3O)[C@@H](O)[C@H]2O)=C1.NC(=O)C1=CC=C[N+]([C@@H]2O[C@H](COP(=O)([O-])OP(=O)([O-])OC[C@H]3O[C@@H](N4C=NC5=C4N=CN=C5N)[C@H](OP(=O)([O-])[O-])[C@@H]3O)[C@@H](O)[C@H]2O)=C1.NC(=O)C1=CC=C[N+]([C@@H]2O[C@H](COP(=O)([O-])OP(=O)([O-])OC[C@H]3O[C@@H](N4C=NC5=C4N=CN=C5N)[C@H](OP(=O)([O-])[O-])[C@@H]3O)[C@@H](O)[C@H]2O)=C1.NC(=O)C1=CC=C[N+]([C@@H]2O[C@H](COP(=O)([O-])OP(=O)([O-])OC[C@H]3O[C@@H](N4C=NC5=C4N=CN=C5N)[C@H](OP(=O)([O-])[O-])[C@@H]3O)[C@@H](O)[C@H]2O)=C1.NC(=O)C1=CC=C[N+]([C@@H]2O[C@H](COP(=O)([O-])OP(=O)([O-])OC[C@H]3O[C@@H](N4C=NC5=C4N=CN=C5N)[C@H](OP(=O)([O-])[O-])[C@@H]3O)[C@@H](O)[C@H]2O)=C1.NC(=O)C1=CC=C[N+]([C@@H]2O[C@H](COP(=O)([O-])OP(=O)([O-])OC[C@H]3O[C@@H](N4C=NC5=C4N=CN=C5N)[C@H](OP(=O)([O-])[O-])[C@@H]3O)[C@@H](O)[C@H]2O)=C1.NC(=O)C1=CC=C[N+]([C@@H]2O[C@H](COP(=O)([O-])OP(=O)([O-])OC[C@H]3O[C@@H](N4C=NC5=C4N=CN=C5N)[C@H](OP(=O)([O-])[O-])[C@@H]3O)[C@@H](O)[C@H]2O)=C1.NC(=O)C1=CC=C[N+]([C@@H]2O[C@H](COP(=O)([O-])OP(=O)([O-])OC[C@H]3O[C@@H](N4C=NC5=C4N=CN=C5N)[C@H](OP(=O)([O-])[O-])[C@@H]3O)[C@@H](O)[C@H]2O)=C1.NC(=O)C1=CC=C[N+]([C@@H]2O[C@H](COP(=O)([O-])OP(=O)([O-])OC[C@H]3O[C@@H](N4C=NC5=C4N=CN=C5N)[C@H](OP(=O)([O-])[O-])[C@@H]3O)[C@@H](O)[C@H]2O)=C1.NC(=O)C1=CC=C[N+]([C@@H]2O[C@H](COP(=O)([O-])OP(=O)([O-])OC[C@H]3O[C@@H](N4C=NC5=C4N=CN=C5N)[C@H](OP(=O)([O-])[O-])[C@@H]3O)[C@@H](O)[C@H]2O)=C1.NC(=O)C1=CC=C[N+]([C@@H]2O[C@H](COP(=O)([O-])OP(=O)([O-])OC[C@H]3O[C@@H](N4C=NC5=C4N=CN=C5N)[C@H](OP(=O)([O-])[O-])[C@@H]3O)[C@@H](O)[C@H]2O)=C1.NC(=O)C1=CC=C[N+]([C@@H]2O[C@H](COP(=O)([O-])OP(=O)([O-])OC[C@H]3O[C@@H](N4C=NC5=C4N=CN=C5N)[C@H](OP(=O)([O-])[O-])[C@@H]3O)[C@@H](O)[C@H]2O)=C1.NC(=O)C1=CC=C[N+]([C@@H]2O[C@H](COP(=O)([O-])OP(=O)([O-])OC[C@H]3O[C@@H](N4C=NC5=C4N=CN=C5N)[C@H](OP(=O)([O-])[O-])[C@@H]3O)[C@@H](O)[C@H]2O)=C1.NC(=O)C1=CC=C[N+]([C@@H]2O[C@H](COP(=O)([O-])OP(=O)([O-])OC[C@H]3O[C@@H](N4C=NC5=C4N=CN=C5N)[C@H](OP(=O)([O-])[O-])[C@@H]3O)[C@@H](O)[C@H]2O)=C1.NC(=O)C1=CC=C[N+]([C@@H]2O[C@H](COP(=O)([O-])OP(=O)([O-])OC[C@H]3O[C@@H](N4C=NC5=C4N=CN=C5N)[C@H](OP(=O)([O-])[O-])[C@@H]3O)[C@@H](O)[C@H]2O)=C1.NC(=O)C1=CC=C[N+]([C@@H]2O[C@H](COP(=O)([O-])OP(=O)([O-])OC[C@H]3O[C@@H](N4C=NC5=C4N=CN=C5N)[C@H](OP(=O)([O-])[O-])[C@@H]3O)[C@@H](O)[C@H]2O)=C1.NC(=O)C1=CC=C[N+]([C@@H]2O[C@H](COP(=O)([O-])OP(=O)([O-])OC[C@H]3O[C@@H](N4C=NC5=C4N=CN=C5N)[C@H](OP(=O)([O-])[O-])[C@@H]3O)[C@@H](O)[C@H]2O)=C1.CC(C)(COP(=O)([O-])OP(=O)([O-])OC[C@H]1O[C@@H](N2C=NC3=C2N=CN=C3N)[C@H](O)[C@@H]1OP(=O)([O-])[O-])[C@@H](O)C(=O)NCCC(=O)NCCS.CC(C)(COP(=O)([O-])OP(=O)([O-])OC[C@H]1O[C@@H](N2C=NC3=C2N=CN=C3N)[C@H](O)[C@@H]1OP(=O)([O-])[O-])[C@@H](O)C(=O)NCCC(=O)NCCS.CC(C)(COP(=O)([O-])OP(=O)([O-])OC[C@H]1O[C@@H](N2C=NC3=C2N=CN=C3N)[C@H](O)[C@@H]1OP(=O)([O-])[O-])[C@@H](O)C(=O)NCCC(=O)NCCS.CC(C)(COP(=O)([O-])OP(=O)([O-])OC[C@H]1O[C@@H](N2C=NC3=C2N=CN=C3N)[C@H](O)[C@@H]1OP(=O)([O-])[O-])[C@@H](O)C(=O)NCCC(=O)NCCS.CC(C)(COP(=O)([O-])OP(=O)([O-])OC[C@H]1O[C@@H](N2C=NC3=C2N=CN=C3N)[C@H](O)[C@@H]1OP(=O)([O-])[O-])[C@@H](O)C(=O)NCCC(=O)NCCS.CC(C)(COP(=O)([O-])OP(=O)([O-])OC[C@H]1O[C@@H](N2C=NC3=C2N=CN=C3N)[C@H](O)[C@@H]1OP(=O)([O-])[O-])[C@@H](O)C(=O)NCCC(=O)NCCS.CC(C)(COP(=O)([O-])OP(=O)([O-])OC[C@H]1O[C@@H](N2C=NC3=C2N=CN=C3N)[C@H](O)[C@@H]1OP(=O)([O-])[O-])[C@@H](O)C(=O)NCCC(=O)NCCS.CC(C)(COP(=O)([O-])OP(=O)([O-])OC[C@H]1O[C@@H](N2C=NC3=C2N=CN=C3N)[C@H](O)[C@@H]1OP(=O)([O-])[O-])[C@@H](O)C(=O)NCCC(=O)NCCS.CC(C)(COP(=O)([O-])OP(=O)([O-])OC[C@H]1O[C@@H](N2C=NC3=C2N=CN=C3N)[C@H](O)[C@@H]1OP(=O)([O-])[O-])[C@@H](O)C(=O)NCCC(=O)NCCS.[H]O[H].[H]O[H].[H]O[H].[H]O[H].[H]O[H].[H]O[H].[H]O[H].[H]O[H].[H]O[H]
Status: approved, chemically balanced.

Literature: PMID:12138124, PMID:11278910, PMID:20553505

Enzyme classification: EC 2.3.1.261, (4-hydroxyphenyl)alkanoate synthase
Cross-references: MetaCyc RXN-17236; KEGG R11616
Rhea entry RHEA:50468.
